Ethanolamine degradation in Pseudomonas entomophila (strain DSM 28517 / CCUG 61470 / CECT 7985 / L48)

Class: Amine and polyamine degradation

Member: Ethanolamine ammonia-lyase small subunit, gene eutC (PSEEN0631), UniProt Q1IFI3, EC 4.3.1.7
  ethanolamine = acetaldehyde + NH4(+) [RHEA:15313]
  Cofactors: adenosylcob(III)alamin
  Location: Bacterial microcompartment
  Evidence for the pathway: by sequence model
